MNXR147263: S-Adenosyl-L-methionine:fatty-acid O-methyltransferase

Reaction: S-adenosyl-L-homocysteine + a fatty acid methyl ester = S-adenosyl-L-methionine + Carboxylic acid
Not balanced or not checked.
Compounds:
- S-adenosyl-L-homocysteine (MNXM1102167; chebi:57856), C14H20N6O5S, charge 0, SMILES NC1=NC=NC2=C1N=CN2[C@@H]1O[C@H](CSCC[C@H]([NH3+])C(=O)[O-])[C@@H](O)[C@H]1O
- a fatty acid methyl ester (MNXM11547; chebi:4986), C2H3O2*, charge 0, SMILES [*]C(=O)OC
- S-adenosyl-L-methionine (MNXM1363767; chebi:59789), C15H23N6O5S, charge 1, SMILES C[S+](CC[C@H]([NH3+])C(=O)[O-])C[C@H]1O[C@@H](N2C=NC3=C2N=CN=C3N)[C@H](O)[C@@H]1O
- Carboxylic acid (MNXM739620; seedM:cpd00049), CHO2*, charge 0, SMILES [*]C(=O)O[H]
EC numbers: 2.1.1.15 (fatty-acid O-methyltransferase)

The same reaction in each source database:
- ModelSEED rxn00982 (S-Adenosyl-L-methionine:fatty-acid O-methyltransferase; R01349): S-Adenosyl-L-methionine + Carboxylic acid = S-Adenosyl-homocysteine + Fatty acid methyl ester
